trimethoxybenzoylyohimbine
Homo sapiens, Comparative Toxicogenomics Database, MeSH C114675

Trimethoxybenzoylyohimbine results in increased expression of mRNA:
- ABCB1 (PMID 7476894)
